Relations of Homo sapiens CDC42EP4 in PhosphoSitePlus, through Pathway Commons

CDC42EP4 has its phosphorylation controlled by PRKCA [PMID 21712546, 22424773, 22617229, 24117733, 24719451, 25086031 and 2 more].